GNG12 (G protein subunit gamma 12)
Bos taurus, PhosphoSitePlus regulatory sites

Protein type: G protein; G protein, heterotrimeric; G protein, heterotrimeric gamma
UniProt: Q28024

Modified sites with a known effect (1):
- S3 phosphorylation: _____MSsKTASTNN | process: cell adhesion, altered | PMID 11099498
